MNXR205279: reaction in the MetaNetX namespace

Reaction: 5-trans Prostaglandin D2 (MNXM1119322) = 15-deoxy-Delta(12,14)-prostaglandin D2 (MNXM734306) + H2O (WATER)
Not balanced or not checked.
Compounds:
- 5-trans Prostaglandin D2 (MNXM1119322; chebi:156156), C20H32O5, charge 0, SMILES CCCCC[C@H](O)/C=C/[C@H]1C(=O)C[C@H](O)[C@@H]1C/C=C/CCCC(=O)O
- 15-deoxy-Delta(12,14)-prostaglandin D2 (MNXM734306; chebi:63999), C20H30O3, charge 0, SMILES CCCCC/C=C/C=C1/C=C[C@H](O)[C@@H]1C/C=C\CCCC(=O)O
- H2O (WATER; mnx:WATER), H2O, charge 0, SMILES [H]O[H]

The same reaction in each source database:
- VMH HMR_1338: Water + 9S-Hydroxy-11-Oxo-5Z,12E,14E-Prostatrienoic Acid => prostaglandin D2(1-)
- VMH RE3422C: prostaglandin D2(1-) => Water + 15-deoxy-PGD2
